Regulon: pRL90265 regulon
Species: Sinorhizobium meliloti 1021
Database: RegPrecise 3
Biological process: Sugar utilization
Regulator family: LacI
Regulator locus tag: SMb20154
Regulog: pRL90265 - Rhizobiales
Regulator type: Transcription factor
Size: 10 genes in 3 operons
Method: comparative genomics reconstruction; positions are relative to the first gene's start codon

Regulated operons:
Operon SMb20155-SMb20156-SMb20158-SMb20158-PF00459
  Sites: AACTGAACACGTGTGCGTAT at -350 (score 5.5); GATTGCTCACGTGTGCATTT at -298 (score 5.7)
  SMb20155: putative ABC transporter permease protein
  SMb20156: putative ABC transporter ATP-binding protein
  SMb20158 (SMb20157): hypothetical ABC transporter periplasmic solute-binding protein
  SMb20158: hypothetical ABC transporter periplasmic solute-binding protein
  PF00459 (SMb20159): Inositol monophosphatase
Operon pRL90265
  Sites: AAATGCACACGTGAGCAATC at -232 (score 5.7); ATACGCACACGTGTTCAGTT at -180 (score 5.5)
  pRL90265 (SMb20154): Transcriptional regulator, LacI family
Operon PF00459-SSF52799-PF00149-COG1283
  Sites: CGATGAACACGTGTGCAATA at -52 (score 5.9); TATTGCGCGCGTGTGCAATG at -34 (score 5.6)
  PF00459 (SMb20150): Inositol monophosphatase
  SSF52799 (SMb20151): Protein tyrosine phosphatase superfamily
  PF00149 (SMb20152): Metallo-dependent phosphatase
  COG1283 (SMb20153): Sodium-dependent phosphate transporter
